Curated chemical-gene interactions, Comparative Toxicogenomics Database
Organism: Homo sapiens

The compound results in decreased expression of protein:
- PRL (PMID 3815388)

Compound: dironyl (MeSH C006208)
